MNXR104561: Alpha-N-acetylgalactosaminide alpha-2,6-sialyltransferase 2

Reaction: CMP (MNXM1103302) + GD1beta (homo sapiens) (MNXM8638) = CMP-N-acetyl-beta-neuraminate (MNXM1103953) + GM1alpha (homo sapiens) (MNXM1104499)
Not balanced or not checked.
Compounds:
- CMP (MNXM1103302; chebi:60377), C9H12N3O8P, charge -2, SMILES NC1=NC(=O)N([C@@H]2O[C@H](COP(=O)([O-])[O-])[C@@H](O)[C@H]2O)C=C1
- GD1beta (homo sapiens) (MNXM8638; biggM:gd1b2_hs)
- CMP-N-acetyl-beta-neuraminate (MNXM1103953; chebi:57812), C20H29N4O16P, charge -2, SMILES CC(=O)N[C@H]1[C@H]([C@H](O)[C@H](O)CO)O[C@](OP(=O)([O-])OC[C@H]2O[C@@H](N3C=CC(N)=NC3=O)[C@H](O)[C@@H]2O)(C(=O)[O-])C[C@@H]1O
- GM1alpha (homo sapiens) (MNXM1104499; biggM:gm1a_hs), C56H95N3O31*, charge -1, SMILES [*]C(=O)N[C@@H](CO[C@@H]1O[C@H](CO)[C@@H](O[C@@H]2O[C@H](CO)[C@H](O[C@@H]3O[C@H](CO[C@]4(C(=O)[O-])C[C@H](O)[C@@H](NC(C)=O)[C@H]([C@H](O)[C@H](O)CO)O4)[C@H](O)[C@H](O[C@@H]4O[C@H](CO)[C@H](O)[C@H](O)[C@H]4O)[C@H]3NC(C)=O)[C@H](O)[C@H]2O)[C@H](O)[C@H]1O)[C@H](O)/C=C/CCCCCCCCCCCCC

The same reaction in each source database:
- BiGG ST6GALNAC24 (Alpha-N-acetylgalactosaminide alpha-2,6-sialyltransferase 2): H+ + CMP C9H12N3O8P + GD1beta (homo sapiens) = CMP-N-acetylneuraminate + GM1alpha (homo sapiens)
